MNXR177822: C86-cis-keto-mycolate O-mycolyltransferase

Reaction: 6-O-cis-keto-mycolyl-beta-D-mannopyranosyl-1-phosphoheptaprenol + a holo acp domain within a [polyketide synthase] = a C86-cis-keto-mycolate-[pks13] + D-mannopyranosyl-1-phosphoheptaprenol
Not balanced or not checked.
Compounds:
- 6-O-cis-keto-mycolyl-beta-D-mannopyranosyl-1-phosphoheptaprenol (MNXM10380; metacycM:CPD1G-107), C127H234O12P, charge -1, SMILES CCCCCCCCCCCCCCCCCCCCCCCCC(C(=O)OC[C@H]1O[C@H](OP(=O)([O-])OC/C=C(\C)CC/C=C(\C)CC/C=C(\C)CC/C=C(\C)CC/C=C(\C)CC/C=C(\C)CCC=C(C)C)[C@@H](O)[C@@H](O)[C@@H]1O)[C@H](O)CCCCCCCCCCCCCCCCCCCC1CC1CCCCCCCCCCCCCCCCC(=O)C(C)CCCCCCCCCCCCCCCCCC
- a holo acp domain within a [polyketide synthase] (MNXM3339; metacycM:Polyketide-ACP-Proteins), C14H25N3O8PS*2, charge -1, SMILES [*]N[C@@H](COP(=O)([O-])OCC(C)(C)[C@@H](O)C(=O)NCCC(=O)NCCS)C([*])=O
- a C86-cis-keto-mycolate-[pks13] (MNXM10860; metacycM:C86-cis-keto-mycolate-pks13), C86H167O3*, charge 0, SMILES [*]C(=O)C(CCCCCCCCCCCCCCCCCCCCCCCCCC)[C@H](O)CCCCCCCCCCCCCCCCCC1CC1CCCCCCCCCCCCCCCCC(=O)C(C)CCCCCCCCCCCCCCCCCC
- D-mannopyranosyl-1-phosphoheptaprenol (MNXM3574; metacycM:CPD1G-69), C41H68O9P, charge -1, SMILES CC(C)=CCC/C(C)=C/CC/C(C)=C/CC/C(C)=C/CC/C(C)=C/CC/C(C)=C/CC/C(C)=C/COP(=O)([O-])O[C@H]1O[C@H](CO)[C@@H](O)[C@H](O)[C@@H]1O

The same reaction in each source database:
- ModelSEED rxn26611 (C86-cis-keto-mycolate O-mycolyltransferase; RXN1G-291.c): C86-cis-keto-mycolate-pks13 + D-mannopyranosyl-1-phosphoheptaprenol = 6-O-cis-keto-mycolyl-beta-D-mannopyranosyl-1-phosphoheptaprenol + Polyketide-ACP-Proteins
